EC 3.4.23.48: plasminogen activator Pla (BRENDA) (part 2 of 2)

Banerjee, S.K.; Huckuntod, S.D.; Mills, S.D.; Kurten, R.C.; Pechous, R.D. Modeling pneumonic plague in human precision-cut lung slices highlights a role for the plasminogen activator protease in facilitating type 3 secretion (2019), Infect. Immun., 87, e00175-19 .
Organisms: Yersinia pestis
Protein: pla (P17811)
Function: malfunction (deletion of Pla results in a decreased Yersinia pestis bacterial burden in the host lung and failure to progress into the lethal proinflammatory phase of disease. Deletion of Pla does not alter adherence to and/or secretion into THP-1 cells. Infection of human precision-cut lung slices (hPCLS) with the knockout DELTApla strain results in significantly reduced Yersinia outer protein (Yop) translocation early after infection and continuing to 4 hours-post-infection. And deletion of Pla results in decreased Yersinia pestis T3S into alveolar macrophages in vivo during pneumonic plague. Addition of Pla to Yersinia pestis lacking all five known adhesins partially restores adherence and Yop delivery to macrophages derived from the human monocytic cell line THP-1 and human epithelial type 2 (HEp-2) cells, suggesting that Pla may contribute to adherence and Yop translocation in vitro); physiological function (the activity of the plasminogen activator protease Pla is the key to the progression of infection of Yersinia pestis in humans. Enzyme Pla facilitates type 3 secretion into primary alveolar macrophages but not into the commonly used THP-1 cell line. Analysis of the role of Pla in promoting optimal type 3 secretion using primary human tissue with relevant host cell heterogeneity in human precision-cut lung slices, a model of living tissue. Pla is a key player in the early host/pathogen interactions and a key virulence factor. Pla plays a role in adherence to alveolar macrophages that may not be detected using immortalized cell lines)
Names used: Pla; plasminogen activator protease Pla

Korhonen, T.K. Fibrinolytic and procoagulant activities of Yersinia pestis and Salmonella enterica (2015), J. Thromb. Haemost., 13 Suppl 1, S115-S120 .
Organisms: Yersinia pestis
Protein: pla (P17811)
Natural substrates and products: alpha2-antiplasmin + H2O -> ? (alpha2AP is the main inhibitor of free plasmin in the circulation. Pla cleaves and inactivates alpha2AP by a single, rapid cut. It appears likely that the R376-M377 bait peptide bond is targeted by Pla); plasminogen + H2O -> plasmin + ? (activation); plasminogen activator inhibitor-1 + H2O -> ? (inactivation. PAI-1 is the primary physiological inhibitor of uPA and t-PA and a major inhibitor of fibrinolysis. Pla rapidly inactivates PAI-1 by a single cleavage of the bait peptide at R346-M347. In circulation, most PAI-1 is bound to vitronectin, which is also degraded by Pla); single-chain urokinase + H2O -> ? (activation); TAFI + H2O -> TAFIa + ? (TAFI is secreted into plasma as a procarboxypeptidase, it is a regulatory protein linking the coagulation and fibrinolytic systems, and TAFI is protective in septic yersionosis. Pla cleaves at the C-terminal region of TAFI and reduces its activation to TAFIa); tissue factor pathway inhibitor + H2O -> ? (TFPI is a major anticoagulant and forms stable TFPI-FXa complexes that block blood clotting. Enzyme Pla cleaves the tissue factor pathway inhibitor, TFPI)
Substrates and products: alpha2-antiplasmin + H2O -> ? (inactivation); plasminogen activator inhibitor-1 + H2O -> ? (inactivation); TAFI + H2O -> TAFIa + ? (inactivation); tissue factor pathway inhibitor + H2O -> ? (inactivation)
Function: metabolism (plasminogen is an abundant circulating zymogen of the serine protease plasmin, which is the key enzyme in fibrinolysis. The physiological plasminogen activation by uPA (EC 3.4.21.73) or tPA (EC 3.4.21.68) is a single cut at the peptide bond R560-V561, which yields the two-chain active plasmin enzyme. Pla rapidly cleaves the same peptide as do the human physiological activators, and the formed plasmin remains enzymatically active as Pla does not degrade the B chain of plasmin that contains the protease catalytic domain); physiological function (Pla of the enteropathogen Yersinia pestis is a surface-exposed, transmembrane beta-barrel proteases of the omptin family that exhibit a complex array of interactions with the hemostatic systems in vitro, the protease is an established virulence factor. Pla favors fibrinolysis by direct activation of plasminogen, inactivation of the serpins plasminogen activator inhibitor-1 and alpha2-antiplasmin, inactivation of the thrombin-activable fibrinolysis inhibitor, and activation of single-chain urokinase. Inactivation of alpha2AP enables proteolysis by the Pla-generated plasmin. The enzymatic activity of the protease is strongly influenced by the environment-induced variations in lipopolysaccharide that binds to the beta-barrel. The protease cleaves the tissue factor pathway inhibitor and thus also expresses procoagulant activity. Some of the functions observed for Pla, such as adhesiveness to laminin and invasiveness into human cells as well as efficient plasmin generation are not shown by PgtE (EC 3.4.23.49) or OmpT. Pla is adapted to support efficient plasminogen activation in the bubonic plague and to enhance bacterial survival in the lungs)
Expression: down-regulated (expression of Pla is partially repressed in glucose-containing medium); transcription of pla is controlled by the cAMP receptor protein Crp
Names used: Pla

Dentovskaya, S.V.; Platonov, M.E.; Svetoch, T.E.; Kopylov, P.K.; Kombarova, T.I.; Ivanov, S.A.; Shaikhutdinova, R.Z.; Kolombet, L.V.; Chauhan, S.; Ablamunits, V.G.; Motin, V.L.; Uversky, V.N.; Anisimov, A.P. Two isoforms of Yersinia pestis plasminogen activator Pla intraspecies distribution, intrinsic disorder propensity, and contribution to virulence (2016), PLoS ONE, 11, e0168089 .
Organisms: Yersinia pestis subsp. microtus, Yersinia pestis subsp. microtus 91001, Yersinia pestis subsp. pestis
Protein: A0A141BQM9 (SNP-types 0.PE3 and 0.PE4) [Yersinia pestis subsp. microtus, Yersinia pestis subsp. microtus 91001]; pla (P17811) (T259 isotype) [Yersinia pestis subsp. pestis]
Substrates and products: (DABCYL)-Arg-Arg-Ile-Asn-Arg-Glu-(EDANS)-NH2 + H2O -> (DABCYL)-Arg + Arg-Ile-Asn-Arg-Glu-(EDANS)-NH2 [Yersinia pestis subsp. microtus, Yersinia pestis subsp. pestis, Yersinia pestis subsp. microtus 91001]; the enzyme performs autoproteolysis [Yersinia pestis subsp. microtus, Yersinia pestis subsp. pestis, Yersinia pestis subsp. microtus 91001]
Inhibitors (-): plasminogen activator inhibitor 1 (PAI-1) [Yersinia pestis subsp. microtus, Yersinia pestis subsp. pestis]
Function: evolution (the modern isoform of Pla (T259) with an increased protease activity is found in Yersinia pestis subsp. pestis strains that are highly virulent for humans. The pathogenicity factor is absent in representatives of the Yersinia pestis subsp. microtus bv. caucasica/SNP-type 0.PE2, while an ancestral Pla isoform (I259) with characteristics similar to the properties of omptins from less virulent enterobacteria is found in three representatives of Yersinia pestis subsp. microtus (SNP-types 0.PE3 and 0.PE4), which are, as a rule, avirulent to guinea pigs and humans. Distribution of Pla isoforms among natural isolates of Yersinia pestis of different origin, overview) [Yersinia pestis subsp. pestis]; evolution (the pathogenicity factor is absent in representatives of the Yersinia pestis subsp. microtus bv. caucasica/SNP-type 0.PE2, while an ancestral Pla isoform (I259) with characteristics similar to the properties of omptins from less virulent enterobacteria is found in three representatives of Yersinia pestis subsp. microtus (SNP-types 0.PE3 and 0.PE4), which are, as a rule, avirulent to guinea pigs and humans. The modern isoform of Pla (T259) with an increased protease activity is found in Yersinia pestis subsp. pestis strains that are highly virulent for humans. Sequencing of pla genes from 118 Yersinia pestis subsp. microtus isolates reveals the absence of this gene in the strains belonging to bv. caucasica. All remaining isolates of Yersinia pestis subsp. microtus contain the ancestral Pla isoform (I259). Distribution of Pla isoforms among natural isolates of Yersinia pestis of different origin, overview) [Yersinia pestis subsp. microtus]; the primary action of Pla is to protect bacteria from destruction rather than to alter the tissue environment to favor Yersinia pestis propagation in the host. Analysis of intraspecies distribution, intrinsic disorder propensity, and contribution to virulence of the two isoforms of Yersinia pestis plasminogen activator Pla, overview. Survival curves of the endemic I259 Pla+ strains are similar to the parent Pla-negative variants, but significant difference in mean time to death post infection between the Pla- strains and their I259 Pla+ variants can be seen only in the isogenic set of Yersinia pestis subsp. pestis strains. An essential role for the outer membrane protease Pla evolution in Yersinia pestis bubonic infection exacerbation is suggested that is necessary for intensification of epidemic process from endemic natural focality with sporadic cases in humans to rapidly expanding epizootics followed by human epidemic outbreaks, local epidemics or even pandemics. Pla expression is associated with a marked ability to colonize the viscera and thus cause lethal infection upon administration by peripheral routes of infection, such as intradermal or subcutaneous. The Pla activity is not required to initiate lethal disease by intravenous injection, which provides immediate access to fixed macrophages lining the capillary beds of the liver and spleen. Virulence study of Yersinia pestis expressing different isoforms of Pla in a bubonic plague model [Yersinia pestis subsp. microtus]; the primary action of Pla is to protect bacteria from destruction rather than to alter the tissue environment to favor Yersinia pestis propagation in the host. Analysis of intraspecies distribution, intrinsic disorder propensity, and contribution to virulence of the two isoforms of Yersinia pestis plasminogen activator Pla, overview. Survival curves of the endemic I259 Pla+ strains are similar to the parent Pla-negative variants, but significant difference in mean time to death post infection between the Pla- strains and their I259 Pla+ variants can be seen only in the isogenic set of Yersinia pestis subsp. pestis strains. Pla expression is associated with a marked ability to colonize the viscera and thus cause lethal infection upon administration by peripheral routes of infection, such as intradermal or subcutaneous. The Pla activity is not required to initiate lethal disease by intravenous injection, which provides immediate access to fixed macrophages lining the capillary beds of the liver and spleen. Virulence study of Yersinia pestis expressing different isoforms of Pla in a bubonic plague model [Yersinia pestis subsp. pestis]
Post-translational modification: proteolytic modification (the enzyme performs autoproteolysis) [Yersinia pestis subsp. microtus, Yersinia pestis subsp. pestis]
Variants: the Pla I259T modification is not required to cause pneumonic plague in the murine intranasal model [Yersinia pestis subsp. pestis]
Subunits: x * 34100, SDS-PAGE, x * 32600, about, unprocessed enzyme, sequence calculation, x * 29600, about, processed enzyme, sequence calculation [Yersinia pestis subsp. pestis]; x * 36900, SDS-PAGE, x * 32600, about, unprocessed enzyme, sequence calculation, x * 29600, about, processed enzyme, sequence calculation [Yersinia pestis subsp. microtus]; the Pla peptide has an atypical mobility on the protein gel [Yersinia pestis subsp. microtus, Yersinia pestis subsp. pestis]
pH optimum: 7.4 (assay at) [Yersinia pestis subsp. microtus, Yersinia pestis subsp. pestis]
Temperature optimum: 37 °C (assay at) [Yersinia pestis subsp. microtus, Yersinia pestis subsp. pestis]
Cloning: Pla is encoded by the 9.5 kb Yersinia pestis plasmid pPCP, sequence comparisons [Yersinia pestis subsp. pestis]; Pla is encoded by the 9.5 kb Yersinia pestis plasmid pPCP, sequencing of pla genes from 118 Yersinia pestis subsp. microtus isolates, sequence comparisons [Yersinia pestis subsp. microtus]
Names used: coagulase [Yersinia pestis subsp. microtus, Yersinia pestis subsp. pestis]; fibrinolysin [Yersinia pestis subsp. microtus, Yersinia pestis subsp. pestis]; Pla [Yersinia pestis subsp. microtus, Yersinia pestis subsp. pestis]

Feodorova, V.A.; Lyapina, A.M.; Zaitsev, S.S.; Khizhnyakova, M.A.; Sayapina, L.V.; Ulianova, O.V.; Ulyanov, S.S.; Motin, V.L. New promising targets for synthetic omptin-based peptide vaccine against Gram-negative pathogens (2019), Vaccines (Basel), 7, E36 .
Organisms: Yersinia pestis, Yersinia pestis CO92
Protein: pla (P17811) [Yersinia pestis, Yersinia pestis CO92]
Function: evolution (comparative analysis of the sequences of the pro-omptin Pla with other omptin family proteases, such as PgtE from Salmonella enterica (EC 3.4.23.49), SopA from Shigella flexneri, and OmpT and OmpP from Escherichia coli reveals the location of predicted linear B-cell epitopes in either identical positions or in a very close proximity to all nine Pla epitopes predicted from library, and identified serologically using human anti-Pla antisera, overview) [Yersinia pestis]
Application: medicine (the enzyme is a target for vaccine development. B-cell epitope mapping with Human Sera, three-dimensional modeling, omptins allergenicity and antigenicity prediction, overviw) [Yersinia pestis]
Names used: Pla [Yersinia pestis]